SLC9A1 (HGNC:11071)
Organism: Homo sapiens
Type: Gene Ontology causal activity model
Gene products: SLC9A1

Activities:
1. sodium:proton antiporter activity, enabled by SLC9A1 [PMID 15090545]
   occurs in: membrane raft [PMID 15090545]
   part of: hyaluronan catabolic process [PMID 15090545]